Regulatory module: Module M25.7: bacteriocin biosynthetic process
Species: Bacillus subtilis subsp. subtilis str. 168
Database: Abasy Atlas
Enriched processes: bacteriocin biosynthetic process (GO:0030152, q = 1.6e-11); bacteriocin immunity (GO:0030153, q = 6.7e-06)
Method: natural decomposition of the regulatory network into locally independent modules

Genes:
- albA: antilisterial bacteriocin subtilosin biosynthesis protein AlbA
- albB: antilisterial bacteriocin subtilosin biosynthesis protein AlbB
- albC: ABC transporter ATP-binding protein
- albD: antilisterial bacteriocin subtilosin biosynthesis protein AlbD
- albE: antilisterial bacteriocin subtilosin biosynthesis protein AlbE
- albF: zinc protease AlbF
- albG: antilisterial bacteriocin subtilosin biosynthesis protein AlbG
- htpX
- rok: repressor rok
- sboA: subtilosin-A
- sboX: bacteriocin-like protein SboX
- sdpA: sporulation-delaying protein SdpA
- sdpB: sporulation-delaying protein SdpB
- sdpC
- spo0E: aspartyl-phosphate phosphatase Spo0E
- yjcN: hypothetical protein
- yydF: hypothetical protein
- yydG: peptide biosynthesis protein YydG
- yydH: peptide zinc metalloprotease protein YydH
- yydI: peptide export ATP-binding protein YydI
- yydJ: peptide export permease protein YydJ
